a 9R-HPODE-esterified omega-hydroxyacyl-sphingosine (cpd44293) in ModelSEED biochemistry

formula C25H42NO7R2, charge 0; SMILES */C=C/[C@@H](O)[C@H](CO)NC(=O)C*OC(=O)CCCCCCC[C@H](/C=C/C=C\CCCCC)OO

MetaCyc 9R-HPODE-EOS

Formed in:
- O2 + a ceramide EOS <=> a 9R-HPODE-esterified omega-hydroxyacyl-sphingosine (rxn60200)
Consumed in:
- a 9R-HPODE-esterified omega-hydroxyacyl-sphingosine <=> an epoxylated esterified omega-hydroxyacyl-sphingosine (rxn58908)